Reactions and enzymes of one metabolic pathway
- glycerol 2-dehydrogenase (NADP+) (EC 1.1.1.156) [Saccharomyces cerevisiae S288C GCY1]; indole-3-acetaldehyde reductase (NADPH) (EC 1.1.1.191); alcohol dehydrogenase (NADP+) (EC 1.1.1.2) [Homo sapiens AKR1A1, AKR7A3; Mus musculus Akr1a1; Saccharomyces cerevisiae S288C ADH6, ADH7, YPR1; Escherichia coli K-12 ahr, dkgA, dkgB, gpr, yahK, yeaE, yqhD]; aldose reductase (EC 1.1.1.21) [Homo sapiens AKR1B1; Mus musculus Akr1b7, Akr1b8, Akr1b1; Saccharomyces cerevisiae S288C GRE3]; sn-glycerol-1-phosphate dehydrogenase (EC 1.1.1.261) [Bacillus subtilis subsp. subtilis str. 168 egsA]; glucose-6-phosphate dehydrogenase (NADP+) (EC 1.1.1.49) [Homo sapiens G6PD; Mus musculus G6pdx, G6pd2; Saccharomyces cerevisiae S288C ZWF1; Escherichia coli K-12 zwf; Arabidopsis thaliana G6PD1, G6PD2, G6PD3, G6PD5, G6PD6; Bacillus subtilis subsp. subtilis str. 168 zwf]; glycerol-3-phosphate dehydrogenase (NAD+) (EC 1.1.1.8) [Homo sapiens GPD1L, GPD1; Mus musculus Gpd1l, Gpd1; Saccharomyces cerevisiae S288C GPD1, GPD2; Arabidopsis thaliana DHAPRD, GLY1, At3g07690, GPDHC1]; glycerol-3-phosphate dehydrogenase [NAD(P)+] (EC 1.1.1.94) [Escherichia coli K-12 gpsA; Bacillus subtilis subsp. subtilis str. 168 gpsA]; trans-1,2-dihydrobenzene-1,2-diol dehydrogenase (EC 1.3.1.20) [Homo sapiens AKR1C1, AKR1C2, DHDH; Mus musculus Dhdh]: sn-glycerol 1-phosphate + NADP+ = glycerone phosphate + NADPH + H+
   note: NAD+ (see R00842); see NADH (R05679); natural substrates
   ids: KEGG R00844,R05680; MetaCyc 1.1.1.261-RXN,GLYC3PDEHYDROGBIOSYN-RXN; SABIO-RK 1184,5276; BRENDA BR22612,BR29350
- alcohol dehydrogenase (EC 1.1.1.1) [Homo sapiens ADH1A, ADH1B, ADH1C, ADH6, ADH7, ADH5; Mus musculus Adh1, Adh7, Adh5; Saccharomyces cerevisiae S288C ADH1, ADH2, ADH3, ADH4, ADH5, SFA1; Escherichia coli K-12 yiaY, adhE, adhP, eutG, frmA; Arabidopsis thaliana ADH1, At1g22430, At1g22440, At1g32780, At1g64710, At4g22110, At5g24760, At5g42250, ADH2]; sn-glycerol-1-phosphate dehydrogenase (EC 1.1.1.261) [Bacillus subtilis subsp. subtilis str. 168 egsA]; glycerol-3-phosphate dehydrogenase (NAD+) (EC 1.1.1.8) [Homo sapiens GPD1L, GPD1; Mus musculus Gpd1l, Gpd1; Saccharomyces cerevisiae S288C GPD1, GPD2; Arabidopsis thaliana DHAPRD, GLY1, At3g07690, GPDHC1]; glycerol-3-phosphate dehydrogenase [NAD(P)+] (EC 1.1.1.94) [Escherichia coli K-12 gpsA; Bacillus subtilis subsp. subtilis str. 168 gpsA]; glycerol-3-phosphate dehydrogenase (EC 1.1.5.3) [Homo sapiens GPD2; Mus musculus Gpd2; Saccharomyces cerevisiae S288C GUT2; Escherichia coli K-12 glpA, glpB, glpD; Arabidopsis thaliana SDP6; Bacillus subtilis subsp. subtilis str. 168 glpD]: sn-glycerol 1-phosphate + NAD+ = glycerone phosphate + NADH + H+
   note: NADP+ (ec 1.1.1.94, see R00844); see R05680 (NADPH); natural substrates
   ids: KEGG R00842,R05679; MetaCyc 1.1.1.261-RXN_WOP,1.1.1.8-RXN,GLYC3PDEHYDROGBIOSYN-RXN_WOP; SABIO-RK 1183,5275; BRENDA BR22612_WOP,BR29339,BS373321
- glycerol-3-phosphate 1-O-acyltransferase (EC 2.3.1.15) [Homo sapiens GPAM, GPAT2, GPAT3, GPAT4; Mus musculus Gpam, Gpat2, Gpat3, Gpat4; Saccharomyces cerevisiae S288C SCT1, GPT2; Escherichia coli K-12 plsB, plsY; Arabidopsis thaliana GPAT1, GPAT2, GPAT3, GPAT5, GPAT7, GPAT8, GPAT9, ATS1]: an acyl-CoA + sn-glycerol 3-phosphate = CoA + a 1-acyl-sn-glycerol 3-phosphate
   note: natural substrates, generic
   ids: KEGG R00851; MetaCyc RXN-1381; BRENDA BR44007
- 1-acylglycerol-3-phosphate O-acyltransferase (EC 2.3.1.51) [Homo sapiens ABHD5, GPAT2, GPAT3, LCLAT1, MBOAT2, LPCAT1, LPCAT2, AGPAT1, AGPAT2, AGPAT3, AGPAT4, AGPAT5; Mus musculus Abhd5, Gpat2, Gpat3, Lclat1, Lpcat1, Lpcat2, Agpat1, Agpat2, Agpat3, Agpat4, Agpat5, Pnpla3; Saccharomyces cerevisiae S288C ALE1, ICT1, LOA1, SLC1; Escherichia coli K-12 plsC, yihG; Arabidopsis thaliana At4g24160, LPAT1, LPAT2, LPAT3, LPAT4, LPAT5, LPEAT1]: acyl-CoA + 1-acyl-sn-glycerol 3-phosphate = CoA + 1,2-diacyl-sn-glycerol 3-phosphate
   note: natural substrates, generic
   ids: KEGG R02241; MetaCyc RXN-1623; BRENDA BR44053
- phosphatidate cytidylyltransferase (EC 2.7.7.41) [Homo sapiens CDS1, CDS2, TAMM41; Mus musculus Cds1, Cds2, Tamm41; Saccharomyces cerevisiae S288C CDS1, TAM41; Escherichia coli K-12 cdsA, ynbB; Arabidopsis thaliana CDS1, CDS2, CDS3, CDS4, CDS5; Bacillus subtilis subsp. subtilis str. 168 cdsA]: CTP + phosphatidate = diphosphate + CDP-diacylglycerol
   note: natural substrates
   ids: KEGG R01799; MetaCyc CDPDIGLYSYN-RXN; SABIO-RK 336; BRENDA BR47885
Gene names in square brackets are Swiss-Prot proteins with that EC number.

Pathway: CDP-diacylglycerol biosynthesis I (MetaCyc pathway; reactions matched in BKMS-react)